IMOL S-140
Danio rerio, Comparative Toxicogenomics Database, MeSH C011582

IMOL S-140 results in increased expression of mRNA:
- cyp17a1, cyp19a1a, vtg1 (PMID 22446829)
